Curated chemical-gene interactions, Comparative Toxicogenomics Database
Organism: Mus musculus

Effects on cell and tissue processes:
- the compound results in decreased positive regulation of mitochondrial membrane potential, in Macrophages, Cells, Cultured (PMID 26358042)
- the compound results in decreased positive regulation of mitochondrial membrane potential, in RAW 264.7 Cells (PMID 26358042)
- the compound results in decreased positive regulation of mitochondrial membrane potential, in Mitochondria, Liver (PMID 26358042)

Compound: SF 6847 (MeSH C001784)
